Regulon: BAV2922 regulon
Species: Bordetella avium 197N
Database: RegPrecise 3
Biological process: Metabolite transport
Regulator family: GntR/MocR
Regulator locus tag: BAV2922
Regulog: BAV2922 - Alcaligenaceae
Regulator type: Transcription factor
Size: 2 genes in 1 operons
Method: comparative genomics reconstruction; positions are relative to the first gene's start codon

Regulated operons:
- PF00892-PF01810. Site: TAACTGTCATG-(10)-CAGGCCAGTGA-(15)-CAAGTGTATCG-(0)-GTACTGTATCG at -95 (score 18.5). Genes: PF00892 (BAV2923): Permease of the drug/metabolite transporter (DMT) superfamily; PF01810 (BAV2924): Transporter, LysE family.
